PKM2 and the Tricky Balance of Growth and Energy in Cancer
PKM2 and the Tricky Balance of Growth and Energy in Cancer. Andrew N. Macintyre, et al. Mol Cell. ;42(6):713-714. PMC3267323, Figure 1

Pyruvate kinase isoform M2 is expressed in proliferating cells, where it can exist both as a high-activity tetramer and a low-activity dimer. During glycolysis, PKM2 catalyzes the transfer of phosphate from phosphoenol pyruvate to ADP, generating ATP and pyruvate. At times of high glucose availability, acetyl-CoA (AcCoA) increases, leading to P300/CBP-associated factor (PCAF)-mediated PKM2 acetylation at Lys305. Acetylated PKM2 is then selectively degraded by chaperone-mediated autophagy (CMA). The reduction in PKM2 levels allows more glycolytic intermediates to be used for biosynthesis, while phosphoenol pyruvate continues to be converted to pyruvate by low levels of PKM2 activity and by an alternative, non-ATP generating pathway.
